NPIPB11 (Homo sapiens): relations recorded in Comparative Toxicogenomics Database

NPIPB11 is affected by acrylamide [PMID 32763439]; aristolochic acid A [PMID 33212167]; butan-1-ol [PMID 29432896]; cadmium atom [PMID 35301059]; chloropicrin [PMID 26352163]; ethanol [PMID 29432896]; mancozeb [PMID 33396126]; tunicamycin [PMID 29453283].